Idraparinux sodium (USAN)
KEGG drug D10471

[Properties]
Formula: C38H55O49S7. 9Na
Exact mass: 1725.8936
Mol weight: 1727.19

[Efficacy]
Antithrombotic, Factor Xa inhibitor

[Targets]
F10a

[Pathways of the targets]
Complement and coagulation cascades (hsa04610)

[Class]
Blood modifier agent
DG01950  Antithrombotic agent
DG01662  Factor Xa inhibitor

[Classification]
Drug groups > Blood modifier agent > DG01950  Antithrombotic agent > DG01662  Factor Xa inhibitor
Target-based classification of drugs > Peptidases and inhibitors > Serine peptidases > Chymotrypsin family > F10a

[Cross-references]
CAS: 149920-56-9
PubChem: 172232564
